A KEGG ortholog group

Functional classification:
- KEGG Orthology (KO) > Brite Hierarchies > Protein families: genetic information processing > Chaperones and folding catalysts
- Chaperones and folding catalysts > Heat shock proteins > HSP70 / DNAK

The ortholog described above: heat shock 70 kDa protein 14
KEGG ortholog K28183
Symbol: HSPA14

Genes in model organisms:
- Homo sapiens (human): HSPA14
- Mus musculus (house mouse): Hspa14
- Drosophila melanogaster (fruit fly): CG7182
- Rattus norvegicus (rat): Hspa14
- Danio rerio (zebrafish): hspa14

Cross-references:
- GO: 0031072 0140662
- TC: 1.A.33

References:
- Wan T et al. Novel heat shock protein Hsp70L1 activates dendritic cells and acts as a Th1 polarizing adjuvant. Blood 103:1747-54 (2004) PMID:14592822
